Pathway: L-cysteine biosynthesis
Organism: Aquifex aeolicus (strain VF5)

Class: Amino-acid biosynthesis

Sub-pathway: L-cysteine from L-serine
Step 2 of 2: Cysteine synthase, gene cysM (aq_1556), UniProt O67507, EC 2.5.1.47
  O-acetyl-L-serine + hydrogen sulfide = L-cysteine + acetate [RHEA:14829]
  Cofactors: pyridoxal 5'-phosphate
